Pathway figure: Reactions and proteins of the mitochondrial FAS pathway
Paper: Mitochondrial Fatty Acid Synthesis Type II: More than Just Fatty  Acids. J. Kalervo Hiltunen, et al. J Biol Chem. 2009 Apr 3;284(14):9011-9015. PMC2666548, F1
Possible Homo sapiens genes, matched automatically to the figure's text: ACY1, PPT2, AASDHPPT, MCAT, OXSM, RPP14, HTD2, MECR

Caption: Reactions and proteins of the mitochondrial FAS pathway. A, individual reactions of the FAS II pathway. As discussed in text, it remains to be experimentally demonstrated that generation of acyl-ACP exceeds a chain length of C8in vivo and that longer fatty acids have a role in mitochondrial physiology. B, protein components of the mitochondrial FAS pathway and the corresponding genes in yeast and humans. All proteins of the mitochondrial FAS pathway required to synthesize saturated fatty acids have been identified and at least partially characterized in bakers' yeast. The enzymes responsible for carboxylation of acetyl-CoA and the 3-ketoacyl-ACP reduction reaction in humans have not yet been determined.
